# neuropeptide CCHamide-1
KEGG ortholog K28240
Symbol: CCHa1

Genes in model organisms
- Drosophila melanogaster (fruit fly): CCHa1
